Schematic illustration of the crosstalk between CAFs and HCC cells
Cancer-associated fibroblasts enhance the chemoresistance of CD73+ hepatocellular carcinoma cancer cells via HGF-Met-ERK1/2 pathway. Hao Peng, et al. Ann Transl Med. 2020 Jul;8(14):856. PMC7396767, F7

A schematic illustration of the crosstalk between CAFs and HCC cells. CAFs secrete HGF, which phosphorylates ERK1/2 at residues Thy202/Tyr204 in HCC cells through c-Met signaling. Following activation, phosphorylated ERK1/2 translocate to the nucleus, which regulates the expression of CD73 to promote the chemoresistance and tumorigenicity of HCC. CAF, cancer-associated fibroblast; HCC, hepatocellular carcinoma; HGF, hepatocyte growth factor.

Automatic matches of the figure's words to Homo sapiens gene names (unchecked): HGF, SLTM, MAPK3, MAPK1, NT5E
